destruxin B
Homo sapiens, Comparative Toxicogenomics Database, MeSH C040424

Destruxin B results in decreased expression of protein:
- BCL2, BCL2L1, BIRC5, CCND1, CHUK, CTNNB1, FOS, JUN, MYC, PECAM1, RELA (PMID 22465936)
- CDH2, SNAI2, TCF4, VIM (PMID 24434019)
- CASP8 (PMID 23751424)

Destruxin B results in increased expression of protein:
- ANXA5, BAX, CASP3, NFKBIA (PMID 22465936)
- BAK1, CDH1 (PMID 24434019)

Destruxin B results in increased cleavage of protein:
- CASP3, CASP9 (PMID 24434019)
- BID (PMID 23751424)
- PARP1 (PMID 22465936)

Destruxin B results in increased activity of protein:
- CASP8, FADD (PMID 23751424)

Destruxin B results in decreased expression of mRNA:
- MMP2, MMP9 (PMID 22465936)

Destruxin B results in increased expression of:
- BAX (PMID 23751424)

Destruxin B results in decreased expression of:
- BCL2 (PMID 23751424)

Destruxin B results in increased expression of protein alternative form:
- BID (PMID 23751424)

Destruxin B affects the localization of protein:
- CTNNB1 (PMID 22465936)

Destruxin B results in decreased expression of protein modified form:
- CTNNB1 (PMID 22465936)

Interactions in context:
- Sorafenib promotes the reaction [destruxin B results in increased expression of BAK1 protein] (PMID 24434019)
- Sorafenib promotes the reaction [destruxin B results in decreased expression of BCL2 protein] (PMID 24434019)
- Sorafenib promotes the reaction [destruxin B results in decreased expression of BCL2L1 protein] (PMID 24434019)
- destruxin B results in increased cleavage of and results in increased activity of CASP3 protein (PMID 22465936, 23751424)
- destruxin B results in increased cleavage of and results in increased activity of CASP9 protein (PMID 23751424)
- Sorafenib promotes the reaction [destruxin B results in increased expression of CDH1 protein] (PMID 24434019)
- Sorafenib promotes the reaction [destruxin B results in decreased expression of CDH2 protein] (PMID 24434019)
- destruxin B results in decreased activity of [TCF4 protein co-treated with CTNNB1 protein] (PMID 22465936)
- Sorafenib promotes the reaction [destruxin B results in decreased expression of CTNNB1 protein] (PMID 24434019)
- destruxin B promotes the reaction [Sorafenib results in decreased expression of SNAI2 protein] (PMID 24434019)
- Sorafenib promotes the reaction [destruxin B results in decreased expression of SNAI2 protein] (PMID 24434019)
- destruxin B affects the localization of and results in decreased expression of TCF4 protein (PMID 22465936)
- destruxin B promotes the reaction [Sorafenib results in decreased expression of VIM protein] (PMID 24434019)
- Sorafenib promotes the reaction [destruxin B results in decreased expression of VIM protein] (PMID 24434019)

Effects on cell and tissue processes:
- destruxin B results in increased apoptotic process, in Hepatocytes, Cell Line, Tumor (PMID 24434019)
- destruxin B promotes the reaction [Sorafenib results in decreased cell migration], in Hepatocytes, Cell Line, Tumor (PMID 24434019)
- destruxin B results in decreased cell migration, in Hepatocytes, Cell Line, Tumor (PMID 24434019)
- Sorafenib promotes the reaction [destruxin B results in decreased cell migration], in Hepatocytes, Cell Line, Tumor (PMID 24434019)
- destruxin B results in decreased cell population proliferation, in Hep G2 Cells (PMID 24434019)
- destruxin B results in decreased cell population proliferation, in Hepatocytes, Cell Line, Tumor (PMID 24434019)
- Sorafenib promotes the reaction [destruxin B results in decreased cell population proliferation], in Hepatocytes, Cell Line, Tumor (PMID 24434019)
